YTHDC1: pathway-derived functional interactions
Reactome functional interaction network. Organism: Homo sapiens.

YTHDC1 is functionally linked, without direction, to [same complex, shared input] C1D, DIS3, EXOSC1, EXOSC10, EXOSC2, EXOSC3, EXOSC4, EXOSC5, EXOSC6, EXOSC7, EXOSC8, EXOSC9, MPHOSPH6, MTREX, NCBP1, NCBP2, PABPN1, PAPOLG, RBM26, RBM27, SRRT, YTHDC2, ZC3H3, ZFC3H1.